# MAGEB6
Organism: Homo sapiens
Identifier: Q8N7X4
Protein name: Melanoma-associated antigen B6

Regulation collected from pathway and interaction resources:
Signalling regulators without a cited paper, each activates MAGEB6: PRKCA [Wang]
E2F4 (Transcription factor E2F4) regulates transcription of MAGEB6 [HTRIdb; PMID 17531812]

Intercellular roles and location: intracellular